dTDP-4-dehydro-6-deoxy-alpha-D-glucopyranose:dTDP-3-dehydro-6-deoxy-alpha-D-galactopyranose isomerase
KEGG reaction R09904

Equation:
dTDP-4-oxo-6-deoxy-D-glucose <=> dTDP-3-dehydro-6-deoxy-alpha-D-galactopyranose

Compounds:
- dTDP-4-oxo-6-deoxy-D-glucose (C11907, C16H24N2O15P2)
- dTDP-3-dehydro-6-deoxy-alpha-D-galactopyranose (C19960, C16H24N2O15P2)

Substrate-product pairs:
- dTDP-4-oxo-6-deoxy-D-glucose / dTDP-3-dehydro-6-deoxy-alpha-D-galactopyranose (RC01513)

Pathways:
- Polyketide sugar unit biosynthesis (map00523)
- Biosynthesis of various nucleotide sugars (map00541)
- Metabolic pathways (map01100)
- Biosynthesis of secondary metabolites (map01110)
- Biosynthesis of nucleotide sugars (map01250)

Modules:
- dTDP-D-Fuc3NAc biosynthesis, Glc-1P => dTDP-D-Fuc3NAc (M01023)

Enzymes:
- TDP-4-oxo-6-deoxy-alpha-D-glucose-3,4-oxoisomerase (dTDP-3-dehydro-6-deoxy-alpha-D-galactopyranose-forming) (EC 5.3.2.3)

Orthologs:
- TDP-4-oxo-6-deoxy-alpha-D-glucose-3,4-oxoisomerase (fdtA, K20679)

Cross-references:
- RHEA: 31838
